A drug

Properties:
* Formula: C84H118N24O21S2
* Exact mass: 1862.8345
* Mol weight: 1864.12
* Type: Peptide Modified peptide
* Sequence: ACSAPXRYCY QKPPYH

Efficacy:
* Antineoplastic, Immunomodulator

Targets:
* CXCR4 (CD184)

Pathways of the targets:
* Cytokine-cytokine receptor interaction (hsa04060)
* Chemokine signaling pathway (hsa04062)
* Pathways in cancer (hsa05200)

The drug described above: Balixafortide (USAN/INN)
KEGG drug D12128

Classification:
* Target-based classification of drugs > Signaling molecules and receptors > Cytokine receptors > Chemokine receptors > CXCR4 (CD184)

Cross-references:
* CAS: 1051366-32-5
* PubChem: 497620541
